L-fucose degradation I

Organism: Escherichia coli K-12 MG1655
Source: EcoCyc 27.1

Steps:
1. β-L-fucopyranose <=> α-L-fucopyranose (EC 5.1.3.29; RXN0-5298; spontaneous)
   enzyme: L-fucose mutarotase, encoded by fucU (b2804); Km α-L-fucopyranose 12500 µM; kcat β-L-fucopyranose 348 /s, α-L-fucopyranose 813 /s; evidence: experimental, PMID 15060078, 15281797, 19524593. Note: The Kcat/Km for the α and β forms was estimated to be 27,900 and 65,100 M^-1s^-1, respectively [PMID 15060078].
2. α-L-fucopyranose <=> L-fuculose (EC 5.3.1.25; FUCISOM-RXN)
   enzyme: L-fucose isomerase, encoded by fucI (b2802); cofactors: Mn2+; inhibited by Cd2+; Km α-L-fucopyranose 45000 µM; evidence: experimental, PMID 4928018, 4632320, 8564401. Note: An unpurified enzyme was fist characterized from an E. coli B strain. The reaction equilibrium was determined to be at approximately 11% fuculose. Borate shifts the equilibrium to 85% fuculose [PMID 13319278].
3. L-fuculose + ATP => H+ + L-fuculose 1-phosphate + ADP (EC 2.7.1.51; FUCULOKIN-RXN)
   enzyme: L-fuculokinase, encoded by fucK (b2803); cofactors: Mg2+; Km L-fuculose 190 µM, ATP 530 µM; evidence: experimental, PMID 4323967. Note: The enzyme was first partially purified from E. coli strain O-111 B4 [PMID 13905785].
4. L-fuculose 1-phosphate => (S)-lactaldehyde + glycerone phosphate (EC 4.1.2.17; FUCPALDOL-RXN)
   enzyme: L-fuculose-phosphate aldolase, encoded by fucA (b2800); cofactors: Zn2+; inhibited by phosphoglycolohydroxamate (competitive); Km L-fuculose 1-phosphate 2200 µM; evidence: experimental, PMID 4928018, 7582972, 10821675. Note: This enzyme was first purified from E. coli strain O-111 B4 [PMID 13898172].  The Ki for phosphoglycolohydroxamate is 3.1 µM.

Genes (4): fucU, fucI, fucK, fucA

Identifier: FUCCAT-PWY
Synonyms: L-fucose catabolism
Pathway class: L-Fucose Degradation
Part of: superpathway of fucose and rhamnose degradation
Linked pathways: (S)-lactaldehyde -> L-lactaldehyde degradation (anaerobic) -> L-lactaldehyde degradation (aerobic); pyruvate -> pyruvate decarboxylation to acetyl CoA I; L-fucopyranose -> L-fucose:H+ symporter; (S)-propane-1,2-diol -> secretion into environment; glycerone phosphate -> glycolysis I (from glucose 6-phosphate)
Evidence: experimental

Summary:
Via reactions catalyzed by proteins encoded in linked operons comprising a regulon, the methylpentose, fucose, is taken into the cell and metabolized, enabling E. coli to grow on it as a total source of carbon and energy. An isomerase and subsequent kinase convert fucose to fuculose-1-phosphate, which is cleaved by a specific aldolase into glycerone phosphate (an intermediate of glycolysis, which thereby enters central metabolism), and (S)-lactaldehyde. 

The enzymes of this pathway can be used for degradation of D-arabinose to glycerone phosphate and glycolaldehyde; see D-arabinose degradation II. L-rhamnose, the other methylpentose that E. coli can utilize, is metabolized by an analogous series of reactions (see L-rhamnose degradation I). 

Two pathways can be used for degradation of L-lactaldehyde. Aerobically, it is converted via lactate to pyruvate, also an intermediate of glycolysis. Anaerobically, lactaldehyde reductase is induced which converts lactaldehyde into propane-1,2-diol. E. coli excretes propane-1,2-diol into the medium. 

An overview of fucose and rhamnose degradation is shown in the superpathway of fucose and rhamnose degradation.

Review: Mayer, C. and W. Boos, Hexose/Pentose and Hexitol/Pentitol Metabolism. EcoSal Module 3.4.1
